hid-4 (WB:WBGene00001847)
Organism: Caenorhabditis elegans
Type: Gene Ontology causal activity model

Annotated activities:
- WBGene00001847 acts causally upstream of or within dauer larval development [PMID 14504222]
- WBGene00001847 acts causally upstream of or within response to heat [PMID 14504222]